Reaction: an electron-transfer quinol + 2-Oxo-carboxylates + NH4(+) = an electron-transfer quinone + D-Amino-Acids + H2O
Not balanced or not checked.

The same reaction in each source database:
- ModelSEED: H2O + D-Amino-Acids + ETR-Quinones = NH3 + 2-Oxo-carboxylates + ETR-Quinols

Names: D-amino acid dehydrogenase (quinone); D-amino acid:quinone oxidoreductase (deaminating); DadA; RXN-11193.c; RXN-11193.p
EC numbers: 1.4.5.1 (D-amino acid dehydrogenase (quinone))
Source identifiers: ModelSEED rxn21474, ModelSEED rxn21475
MetaNetX MNXR175955
